Organism: Homo sapiens
Location: Membrane; Multi-pass membrane protein
General function: Involved in protein binding
Specific function: This protein mediates the voltage-dependent potassium ion permeability of excitable membranes. Assuming opened or closed conformations in response to the voltage difference across the membrane, the protein forms a potassium-selective channel through which potassium ions may pass in accordance with their electrochemical gradient
Domains: Ion_trans (PF00520), K_tetra (PF02214), Potassium_chann (PF11404)

Associated metabolites
Potassium

Gene Ontology
Component: voltage-gated potassium channel complex; integral to membrane; intrinsic to membrane; membrane part; membrane; protein complex; macromolecular complex; ion channel complex; cell part; cation channel complex; potassium channel complex
Function: voltage-gated potassium channel activity; potassium channel activity; cation channel activity; ion channel activity; ion transmembrane transporter activity; substrate-specific transmembrane transporter activity; transmembrane transporter activity; transporter activity; protein binding; binding
Process: cation transport; transmembrane transport; ion transport; transport; establishment of localization; monovalent inorganic cation transport; potassium ion transport

References
PMID 15057824, PMID 10712820, PMID 16501573

Protein: Potassium voltage-gated channel subfamily C member 3 (gene KCNC3, UniProt Q14003, HMDBP10848, locus 19q13.33); also called KSHIIID, Voltage-gated potassium channel subunit Kv3.3